Pathway figure: Serine biosynthesis and utilization
Paper: Amino acid management in cancer. Zhi-Yang Tsun, et al. Semin Cell Dev Biol. ;43:22-32. PMC4800996, F2
Possible Homo sapiens genes, matched automatically to the figure's text: GLDC, PSAT1, PHGDH, PSPH, SHMT2, SHMT1

Caption: Serine biosynthesis and utilization. Serine can be imported into the cell or biosynthetically produced from the glycolytic intermediate 3-phosphoglycerate (3PG) in a three step pathway. Flux through serine biosynthesis additionally drives the production of cytosolic alpha-ketoglutarate (aKG). Serine is catabolized to generate phosphatidylserine, sphingosine, cysteine, glycine or pyruvate, the latter conversion being restricted to non-transformed liver cells. The conversion of serine to glycine or the subsequent catabolism of glycine in the mitochondria provides one-carbon units for nucleotide biosynthesis and the methylation reactions of the cell. Key enzymes are shown in light blue.
